Text mining of the figure suggests these Homo sapiens genes: MAPK14, MAPK3, MAPK8, MAPK11, MAPK13, MAPK12, MAPK1, MAPK9, MAPK10, APAF1

Caption: Hypothetical model of the synergistic mechanism of sulforaphane and dihydrocaffeic acid against the viability of HT-29 colon cancer cells. Black arrows represent metabolic pathways, whereas blue arrows indicate up- or downregulation of proteins. Sulforaphane and dihydrocaffeic acid work together to enhance reactive oxygen species (ROS) production to levels that cannot be reached by either compound alone. ROS activate the mitogen-activated protein kinase (MAPK) pathways extracellular-regulated kinase (ERK), c-jun N-terminal kinase (JNK), and p38. ERK and p38 upregulate p21, while JNK downregulates cyclin D1. The result of these events is cell-cycle arrest at G1 phase. Simultaneously, ROS attacks mitochondria, specifically the voltage-dependent anion channel (VDAC) and adenine nucleotide translocator (ANT) proteins, which are located in the outer and inner membranes, respectively. This facilitates pore opening, causing the release of cytochrome c (C) into the cytoplasm. Then, cytochrome c initiates the apoptotic intrinsic pathway, where (1) cytochrome c binds with apoptosis protease activating factor-1 (Apaf-1) to form a binary complex; (2) seven Apaf-1/cytochrome c complexes assemble to form the apoptosome; and (3) the apoptosome recruits inactive procaspase-9 (Pcsp-9), facilitating its autocleavage into its active form caspase-9 (Csp-9). Csp-9, still bound to the apoptosome, cleaves procaspase-3 (Pcsp-3) into its active form caspase-3 (Csp-3). Finally, Csp-3 initiates a caspase cascade (Csp cascade) that leads to apoptosis.
Paper: Synergistic Combinations of Curcumin, Sulforaphane, and Dihydrocaffeic Acid against Human Colon Cancer Cells. Jesús Santana-Gálvez, et al. Int J Mol Sci. 2020 May;21(9):3108. PMC7246525, Figure 5
Pathway figure: The synergistic mechanism of sulforaphane and dihydrocaffeic acid against the viability of HT-29 colon cancer cells
